A pathway curated in 8 organisms.

Members:
- Isethionate sulfite-lyase (EC 4.4.1.38), 4 proteins: 2-hydroxyethane-1-sulfonate = acetaldehyde + sulfite + H(+)
- Isethionate sulfite-lyase activating enzyme (EC 1.97.1.-), 4 proteins: glycyl-[protein] + reduced [flavodoxin] + S-adenosyl-L-methionine = glycin-2-yl radical-[protein] + semiquinone [flavodoxin] + 5'-deoxyadenosine + L-methionine + H(+)
- Alanine dehydrogenase (EC 1.4.1.1), 2 proteins: L-alanine + NAD(+) + H2O = pyruvate + NH4(+) + NADH + H(+)
- Alpha-ketoglutarate-dependent sulfonate dioxygenase (EC 1.14.11.-), 2 proteins
- Taurine--pyruvate aminotransferase (EC 2.6.1.77), 2 proteins: taurine + pyruvate = sulfoacetaldehyde + L-alanine
- Acetaldehyde dehydrogenase (acetylating) (EC 1.2.1.10), 1 protein: acetaldehyde + NAD(+) + CoA = acetyl-CoA + NADH + H(+)
- (2S)-3-sulfopropanediol sulfolyase (EC 4.4.1.41), 1 protein: (2S)-3-sulfopropanediol = hydroxyacetone + sulfite + H(+)
- (2S)-3-sulfopropanediol sulfolyase activating enzyme (EC 1.97.1.-), 1 protein: glycyl-[protein] + reduced [flavodoxin] + S-adenosyl-L-methionine = glycin-2-yl radical-[protein] + semiquinone [flavodoxin] + 5'-deoxyadenosine + L-methionine + H(+)
- Sulfoacetaldehyde reductase (EC 1.1.1.433), 1 protein: 2-hydroxyethane-1-sulfonate + NAD(+) = sulfoacetaldehyde + NADH + H(+)
- Isethionate TRAP transporter permease protein DctMQ, 1 protein
- Isethionate-binding periplasmic protein DctP, 1 protein: 2-hydroxyethane-1-sulfonate(out) + Na(+)(out) = 2-hydroxyethane-1-sulfonate(in) + Na(+)(in)
- (2S)-3-sulfopropanediol dehydratase (EC 4.2.1.177), 1 protein: (2S)-3-sulfopropanediol = 3-oxopropane-1-sulfonate + H2O
- (2S)-3-sulfopropanediol dehydratase activating enzyme (EC 1.97.1.-), 1 protein: glycyl-[protein] + reduced [flavodoxin] + S-adenosyl-L-methionine = glycin-2-yl radical-[protein] + semiquinone [flavodoxin] + 5'-deoxyadenosine + L-methionine + H(+)

Pathway: alkanesulfonate degradation (organosulfur degradation).
